SANT-2 compound
organism not stated, Comparative Toxicogenomics Database, MeSH C468920

SANT-2 compound results in decreased expression of mRNA:
- GLI1 (PMID 22265815)

Interactions in context:
- SANT-2 compound binds to and results in decreased activity of SMO protein (PMID 22265815)
